histone-lysine N-methyltransferase (Suvar3-9 subfamily) (EC 2.1.1.43): catalytic mechanism

Histone lysine methylation is part of the histone code that regulates chromatin function. Histone lysine methyltransferases (HKMT) differ both in their substrate specificity for the various acceptor lysines as well as in their product specificity for the number of methyl groups (one, two, or three) they transfer. Known targets for HKMT include Lys4, 9, 27, 36, and 79 in histone H3 and Lys20 in histone H4. DIM-5 of N. crassa generates primarily trimethyl Lys9, which marks chromatin regions for DNA methylation.
Reference protein: Histone-lysine N-methyltransferase, H3 lysine-9 specific dim-5, dim-5 (Q8X225) of Neurospora crassa (strain ATCC 24698 / 74-OR23-1A / CBS 708.71 / DSM 1257 / FGSC 987); Histone H3, HHT1 (P61830) of Saccharomyces cerevisiae (strain ATCC 204508 / S288c) (Baker's yeast)
Reaction: L-lysinium residue (CHEBI:29969) + S-adenosyl-L-methionine zwitterion (CHEBI:59789) => S-adenosyl-L-homocysteine zwitterion (CHEBI:57856) + N(6)-methyl-L-lysinium residue (CHEBI:61929) + hydron (CHEBI:15378)

Mechanism proposal 1 (rating 3 of 3): At the optimum pH the catalytic Tyr178 is deprotonated and so able to act as a general base, abstracting a proton from the target lysine in the first round of methylation (or target methyl/dimethyl lysine in subsequent rounds). The lysine may then perform a direct nucleophilic attack on the S=adenosyl-L-methionine (SAM) methyl group. Methyl lysine is formed which, in the case of N. crassa DIM-5, generally remains in the active site while the used cofactor S-adenosyl homocystine (SAH) is exchanged for new SAM.
Step 1. Tyr178 deprotonates the amine group of the lysine side chain.
Step 2. In an SN2 reaction the amine group of the lysine residue attacks the methyl of SAM, forming the secondary amine product and SAH.
Step 3. In an inferred reaction step Tyr178 is deprotonated to regenerate the native state of the enzyme.
Chemical components: inferred reaction step, overall product formed, proton transfer, overall reactant used, native state of enzyme regenerated, intramolecular nucleophilic substitution
References: Structural basis for the product specificity of histone lysine methyltransferases. (PMID:12887903)

Catalytic residues:
- Tyr296 (Tyr283 in PDB 1peg chain A, CATH 2.170.270.10): electrostatic stabiliser
- Tyr191 (Tyr178 in PDB 1peg chain A, CATH 2.170.270.10): activator, electrostatic stabiliser, proton acceptor, proton donor
